Organism: Homo sapiens
Modification: dephosphorylation

Substrates and sites (the sources may list a subunit or partner of the modifying enzyme):
PAK1: Ser57 [SIGNOR; PMID 11864573]; Thr423 [SIGNOR; PMID 11864573]

Enzyme: PPM1E
Protein name: Protein phosphatase 1E